Pathway figure: Molecular mechanism of therapeutic approaches for human gastric cancer stem cells
Paper: Molecular mechanism of therapeutic approaches for human gastric cancer stem cells. Hsi-Lung Hsieh, et al. World J Stem Cells. 2022 Jan 26;14(1):76-91. PMC8788185, F3
Text mining of the figure suggests these Homo sapiens genes: SMO, STAT3, NANOG, CTNNB1

Caption: Four signal pathways contribute to stemness properties of cancer stem cells: Hedgehog, Notch/STAT3, NANOG, and Wnt/β-catenin pathways. Hedgehog pathway: PTCH1-induced inhibition of SMO is reversed by HH binding with PTCH1, leading to the release of the complex of GLI from microtubules, with GLI protein entering the nucleus to transcriptionally activate downstream target genes. Notch/STAT3 pathway: DLL binding-induced Notch activation causes several kinase proteins activation, further converting STAT3 to a transcriptional activator to initiate downstream gene expression. NANOG pathway: Ligand binding-induced NANOG activation causes several kinase proteins activation, further converting STAT3 to a transcriptional activator to initiate downstream gene expression. Wnt/β-catenin pathway: Wnt binds to its receptor, Frizzled to activate LRP protein. The activated LRP protein enhances the phosphorylation of the kinase (a component of the cytoplasmic complex that promotes phosphorylation of β-catenin and its degradation), which inhibits the kinase, further causing the accumulation of free and unphosphorylated β-catenin in the cytoplasm that is then translocated to the nucleus. In the nucleus, β-catenin binds to other transcriptional factors to promote downstream target gene expression.
